Thiamine Metabolism in Clostridium ljungdahlii DSM 13528
Subsystem of iHN637, a genome-scale metabolic model of Clostridium ljungdahlii DSM 13528. It holds 2 reactions and 4 genes.

reaction | equation | compartment | EC | gene rule | PMID
HETZK: Hydroxyethylthiazole kinase | 4-Methyl-5-(2-hydroxyethyl)-thiazole + ATP -> 4-Methyl-5-(2-phosphoethyl)-thiazole + ADP + H+ | cytosol | 2.7.1.50 | CLJU_RS17275 or CLJU_RS16290 | -
TMPPP: Thiamine-phosphate diphosphorylase | 2-Methyl-4-amino-5-hydroxymethylpyrimidine diphosphate + 4-Methyl-5-(2-phosphoethyl)-thiazole + H+ -> Diphosphate + Thiamin monophosphate | cytosol | 2.5.1.3 | CLJU_RS06600 or CLJU_RS16295 | -

Genes: CLJU_RS17275, CLJU_RS16290, CLJU_RS06600, CLJU_RS16295